MNXR149627: formononetin,[reduced NADPH---hemoprotein reductase]:oxygen oxidoreductase (2'-hydroxylating)

Reaction: formononetin + [Reduced NADPH---hemoprotein reductase] + O2 = 2'-hydroxyformononetin + [Oxidized NADPH---hemoprotein reductase] + H2O
Not balanced or not checked.
EC numbers: 1.14.14.89 (4'-methoxyisoflavone 2'-hydroxylase); 1.14.14.90 (isoflavone 2'-hydroxylase)

The same reaction in each source database:
- KEGG R06560 (formononetin,[reduced NADPH---hemoprotein reductase]:oxygen oxidoreductase (2'-hydroxylating)): Formononetin + [Reduced NADPH---hemoprotein reductase] + Oxygen <=> 2'-Hydroxyformononetin + [Oxidized NADPH---hemoprotein reductase] + H2O
